KLK2: innate immunity interactions
Curated in InnateDB. Organism: Homo sapiens.

- RNF2 (RING1B) physically associates with KLK2 (physical association). anti bait coimmunoprecipitation, epithelial cell, prostate gland, PMID 24457600
- SUZ12 physically associates with KLK2 (physical association). anti bait coimmunoprecipitation, epithelial cell, prostate gland, PMID 24457600